Pathway figure: HIV infection affects production of angiopoietin 1 and 2, altering endothelial stability, and also directly impairs microvascular function independent of the Tie2 pathway
Paper: Effect of HIV‐1 Infection on Angiopoietin 1 and 2 Levels and Measures of Microvascular and Macrovascular Endothelial Dysfunction. Anjali B. Thakkar, et al. J Am Heart Assoc. 2021 Nov 16;10(22):e021397. PMC8751943, F2
Automatic matches of the figure's words to Homo sapiens gene names (unchecked): ANGPT1, TM7SF2, NFKB1, TEK, ANGPT2, VPS51, VEGFA, VEGFB, VEGFC, VEGFD, PGF, TNF

Caption: A, Treated HIV infection decreases production of angiopoietin1, whereas untreated HIV infection increases production of angiopoietin2. Angiopoietin1 binds to and activates the Tie2 receptor, signaling to inhibit cell apoptosis via protein kinase B‐AKT pathway. AKT inactivates forkhead transcription factor FKHR‐1, which induces angiopoietin 2. Angiopoietin 1 activation of Tie2 also inhibits the nuclear factor‐kB pathway, thus inhibiting inflammation and endothelial permeability. Overall, angiopoietin1 stabilizes the endothelium. On the other hand, angiopoietin2 antagonizes the effects of angiopoietin1. It is released from the endothelial cell Weibel‐Palade bodies in response to cytokines and environmental stressors. Overall, angiopoietin2 destabilizes the endothelium triggering endothelial activation and permeability. B, Our study results suggest that HIV infection—particularly treated HIV infection—also directly impairs microvascular function independent of the Tie2 pathway. ANG indicates angiopoietin; NF‐kB, nuclear factor kappa B; TNF, tumor necrosis factor; and VEGF, vascular endothelial growth factor.
